Reaction: acetate + L-2,4-diaminobutanoate = (2S)-2-acetamido-4-aminobutanoate + H2O
Mass and charge balanced.
Compounds:
- acetate (MNXM26; chebi:30089), C2H3O2, charge -1, SMILES CC(=O)[O-]
- L-2,4-diaminobutanoate (MNXM840; chebi:58761), C4H11N2O2, charge 1, SMILES [NH3+]CC[C@H]([NH3+])C(=O)[O-]
- (2S)-2-acetamido-4-aminobutanoate (MNXM7567; chebi:77587), C6H12N2O3, charge 0, SMILES CC(=O)N[C@@H](CC[NH3+])C(=O)[O-]
- H2O (WATER; mnx:WATER), H2O, charge 0, SMILES [H]O[H]

The same reaction in each source database:
- KEGG: N(alpha)-Acetyl-L-2,4-diaminobutyrate + H2O <=> L-2,4-Diaminobutanoate + Acetate
- MetaCyc: (2S)-2-acetamido-4-aminobutanoate + H2O => L-2,4-diaminobutanoate + acetate
- Rhea: (2S)-2-acetamido-4-aminobutanoate + H2O = L-2,4-diaminobutanoate + acetate
- ModelSEED: H2O + N-alpha-Acetyl-L-2,4-diaminobutyrate = Acetate + L-2,4-Diaminobutyrate

Names: N2-acetyl-L-2,4-diaminobutanoate amidohydrolase; R09801; N(2)-acetyl-L-2,4-diaminobutanoate deacetylase
EC numbers: 3.5.1.-; 3.5.1.125 (N(2)-acetyl-L-2,4-diaminobutanoate deacetylase)
Source identifiers: KEGG R09801, MetaCyc RXN-18396, Rhea 40951, ModelSEED rxn16642
MetaNetX MNXR113204
